Organism: Homo sapiens
Source: Surfaceome, functional category of intercellular communication

Members (400):
ABCA1, ABCA12, ABCA13, ABCA3, ABCA4, ABCA6, ABCA7, ABCA8, ABCA9, ABCB1, ABCB11, ABCB4, ABCB5, ABCC1, ABCC10, ABCC11, ABCC12, ABCC2, ABCC3, ABCC4, ABCC5, ABCC9, ABCG2, ABCG4, ABCG5, AQP1, AQP10, AQP2, AQP4, AQP5, AQP9, ATP13A2, ATP13A3, ATP13A5, ATP1A1, ATP1A2, ATP1A3, ATP1A4, ATP1B1, ATP1B2, ATP1B3, ATP2B2, ATP2B3, ATP2B4, ATP4B, BEST2, BEST4, CACHD1, CACNA1C, CACNA1G
CACNA1I, CACNG1, CACNG2, CACNG3, CACNG4, CACNG5, CACNG6, CACNG7, CACNG8, CHRNA1, CHRNA10, CHRNA2, CHRNA3, CHRNA4, CHRNA5, CHRNA6, CHRNA7, CHRNA9, CHRNB1, CHRNB2, CHRNB3, CHRNB4, CHRND, CHRNE, CHRNG, CLCNKB, GABRA1, GABRA2, GABRA3, GABRA4, GABRA5, GABRA6, GABRB1, GABRB2, GABRB3, GABRD, GABRE, GABRG1, GABRG2, GABRG3, GABRP, GABRQ, GABRR1, GABRR2, GABRR3, GLRA1, GLRA2, GLRA3, GLRB, GRIA1
GRIA2, GRIA3, GRIA4, GRID1, GRID2, GRIK1, GRIK2, GRIK3, GRIK4, GRIK5, GRIN1, GRIN2A, GRIN2B, GRIN2C, GRIN2D, GRIN3A, GRIN3B, HTR3A, HTR3B, HTR3C, HTR3D, HTR3E, KCNA3, KCNG4, KCNJ12, KCNJ3, KCNJ4, KCNK18, KCNK5, KCNMB1, KCNMB2, KCNMB3, KCNMB4, KCNS1, KCNV2, MFSD14A, MIP, NIPAL1, NIPAL2, NIPAL3, NIPAL4, NKAIN1, NKAIN2, NKAIN3, P2RX1, P2RX2, P2RX3, P2RX4, P2RX6, P2RX7
PKD1, PKD1L1, PKD1L2, PKD1L3, PKD2, PKD2L1, PKDREJ, RHAG, RHCG, SCN10A, SCN11A, SCN1A, SCN1B, SCN2A, SCN2B, SCN3A, SCN3B, SCN4A, SCN4B, SCN5A, SCN7A, SCN8A, SCN9A, SERINC2, SERINC3, SERINC4, SERINC5, SLC10A1, SLC10A2, SLC10A3, SLC10A4, SLC10A5, SLC10A6, SLC11A1, SLC11A2, SLC12A1, SLC12A2, SLC12A3, SLC12A4, SLC12A5, SLC12A6, SLC12A7, SLC12A8, SLC12A9, SLC13A1, SLC13A2, SLC13A3, SLC13A4, SLC14A1, SLC14A2
SLC15A1, SLC15A2, SLC15A4, SLC16A1, SLC16A12, SLC16A4, SLC16A5, SLC16A6, SLC16A7, SLC16A8, SLC17A1, SLC17A5, SLC17A9, SLC18A3, SLC19A1, SLC19A2, SLC19A3, SLC1A1, SLC1A2, SLC1A3, SLC1A4, SLC1A5, SLC1A6, SLC1A7, SLC20A2, SLC22A1, SLC22A11, SLC22A12, SLC22A13, SLC22A14, SLC22A15, SLC22A16, SLC22A17, SLC22A2, SLC22A20P, SLC22A23, SLC22A25, SLC22A3, SLC22A4, SLC22A5, SLC22A6, SLC22A7, SLC22A8, SLC22A9, SLC23A1, SLC23A2, SLC24A2, SLC24A3, SLC24A4, SLC26A1
SLC26A2, SLC26A3, SLC26A4, SLC26A5, SLC26A6, SLC26A8, SLC26A9, SLC28A1, SLC28A2, SLC28A3, SLC29A1, SLC29A2, SLC29A3, SLC29A4, SLC2A1, SLC2A11, SLC2A12, SLC2A13, SLC2A14, SLC2A2, SLC2A3, SLC2A4, SLC2A5, SLC2A7, SLC2A8, SLC2A9, SLC30A1, SLC31A1, SLC34A1, SLC34A2, SLC34A3, SLC35A5, SLC35F4, SLC36A1, SLC36A2, SLC36A3, SLC36A4, SLC37A1, SLC38A1, SLC38A11, SLC38A2, SLC38A4, SLC38A5, SLC38A8, SLC39A10, SLC39A12, SLC39A2, SLC39A4, SLC39A5, SLC39A6
SLC39A8, SLC39A9, SLC3A1, SLC3A2, SLC40A1, SLC41A1, SLC41A2, SLC41A3, SLC43A1, SLC43A2, SLC43A3, SLC44A1, SLC44A2, SLC44A3, SLC44A4, SLC44A5, SLC45A2, SLC45A4, SLC46A1, SLC46A2, SLC46A3, SLC4A1, SLC4A10, SLC4A4, SLC4A5, SLC4A7, SLC4A8, SLC5A1, SLC5A10, SLC5A11, SLC5A12, SLC5A2, SLC5A3, SLC5A4, SLC5A5, SLC5A6, SLC5A7, SLC5A8, SLC5A9, SLC6A1, SLC6A11, SLC6A12, SLC6A13, SLC6A14, SLC6A15, SLC6A16, SLC6A18, SLC6A19, SLC6A2, SLC6A20
SLC6A3, SLC6A4, SLC6A5, SLC6A6, SLC6A7, SLC6A8, SLC6A9, SLC7A1, SLC7A10, SLC7A2, SLC7A3, SLC7A4, SLC7A5, SLC7A6, SLC7A9, SLC8A1, SLC8A2, SLC8A3, SLC9A1, SLC9A2, SLC9A3, SLC9A6, SLCO1A2, SLCO1B1, SLCO1B3, SLCO1B7, SLCO1C1, SLCO2A1, SLCO2B1, SLCO3A1, SLCO4A1, SLCO4C1, SLCO5A1, SLCO6A1, SPNS2, SPNS3, STEAP4, SV2A, SVOPL, TMEM104, TMEM37, TRPV2, TRPV4, TRPV5, TRPV6, TTYH1, TTYH2, TTYH3, XKR3, ZACN

Category: transporter